# MAGEB17
Organism: Homo sapiens
Identifier: A8MXT2
Protein name: Melanoma-associated antigen B17

Regulation collected from pathway and interaction resources:
AR (Androgen receptor) regulates transcription of MAGEB17 [HTRIdb; PMID 20610535]

Intercellular roles and location: intracellular, transmembrane